# C1z-C5a:O2x-*:C1b+C1y+O2a-C1b+C1c+O5a; O2a-O5a:C1y-*:C1z-C5a; O2x-O1a:C1z-*:C1y-C1c
KEGG reaction class RC01800 (atom-type changes at the reaction centre, the different atoms and the matched atoms)

Substrate-product pairs
Sucrose / D-Fructose

Reactions
NDP-glucose + D-Fructose <=> NDP + Sucrose (R07256)
